Curated chemical-gene interactions, Comparative Toxicogenomics Database
Organism: Rattus norvegicus

The compound results in increased expression of mRNA:
- Cyp1a1, Cyp1a2 (PMID 23000282)

Interactions in context:
- the compound binds to and results in increased activity of AHR protein (PMID 23000282)

Compound: Suppressor Factors, Immunologic (MeSH D013491)
